Activated, voltage-gated sodium channel
Key event 1352, AOP-Wiki

Level of organisation: Molecular
Upstream events: Increased, intracellular sodium (Na+)
Downstream events: Activated, membrane depolarization

Part of:
- Molecular events lead to epilepsy (AOP 215, as key event)
- presynaptic neuron 1 activation to epilepsy (AOP 230, as key event)